Left side:
- oxyresveratrol: CHEBI:7870; formula C14H12O4, charge 0
- ATP [ATP(4−)]: CHEBI:30616; formula C10H12N5O13P3, charge -4; SMILES Nc1ncnc2c1ncn2[C@@H]1O[C@H](COP(=O)([O-])OP(=O)([O-])OP(=O)([O-])[O-])[C@@H](O)[C@H]1O
- H2O [water]: CHEBI:15377; formula H2O, charge 0; SMILES O
Right side:
- oxyresveratrol 4'-phosphate [oxyresveratrol 4'-phosphate(2-)]: CHEBI:747532; formula C14H11O7P, charge -2
- AMP [adenosine 5'-monophosphate(2−)]: CHEBI:456215; formula C10H12N5O7P, charge -2; SMILES Nc1ncnc2c1ncn2[C@@H]1O[C@H](COP(=O)([O-])[O-])[C@@H](O)[C@H]1O
- phosphate [hydrogenphosphate]: CHEBI:43474; formula HO4P, charge -2; SMILES O=P([O-])([O-])O
- 2 x H(+) [hydron]: CHEBI:15378; formula H, charge 1; SMILES [H+]
Status: approved, chemically balanced.

These participants make up RHEA:88015: oxyresveratrol + ATP + H2O = oxyresveratrol 4'-phosphate + AMP + phosphate + 2 H(+)
Comment: Published in: Hsu, C., Tsai, H.Y., Chen, S.D., Chang, C.F. and Su, N.W. Molecular insights into a promiscuous dikinase catalyzing monophosphorylation of structurally diverse natural polyphenols. ACS Catalysis 15 (2025) 13179–13191. DOI:10.1021/acscatal.5c03147
